Pde5a (MGI:MGI:2651499)
Organism: Mus musculus
Type: Gene Ontology causal activity model

Annotated activities:
- Pde5a has 3',5'-cyclic-nucleotide phosphodiesterase activity; occurs in ovary [PMID 19474061]
- Pde5a has cGMP binding [PMID 12554648, PMID 18534985]
- Pde5a has cyclic-nucleotide phosphodiesterase activity [PMID 12554648]
- Pde5a acts causally upstream of or within positive regulation of oocyte development [PMID 19474061]
- Pde5a acts causally upstream of or within cGMP metabolic process (occurs in lung) [PMID 20511540]
- Pde5a acts causally upstream of or within negative regulation of nitric oxide-cGMP mediated signal transduction [PMID 16150726]
- Pde5a acts causally upstream of or within cGMP catabolic process [PMID 12554648]
- Pde5a acts causally upstream of or within cGMP metabolic process (occurs in ovary) [PMID 19474061]
- Pde5a acts causally upstream of or within negative regulation of T cell proliferation [PMID 17101732]